# DLK1 (delta like non-canonical Notch ligand 1)

Organism: Homo sapiens
Source: CollecTRI2
Regulator class: other regulator or complex
Content: signed links from curated resources and from text mining of abstracts (ExTRI2); counts in brackets are statements of an increase or a decrease

Activated targets (1):
- SOX9 (SRY-box transcription factor 9): SIGNOR (4 up, 0 down); PMID 19254573
